Multiple regulation of the pathogenesis of MASH by palmitoylated proteins
Protein palmitoylation: an emerging regulator of inflammatory signaling and diseases. Rong Chen, et al. Front Immunol. 2025;16(NA). PMC12433868, F5

Multiple regulation of the pathogenesis of MASH by palmitoylated proteins. (1) CD36 palmitoylation increases CD36 plasma membrane localization, which leads to increased FA uptake, decreased FAO, and activation of inflammatory responses by promoting the formation of the CD36/Fyn/Lyn complex, while KLF10 transcriptionally activates ZDHHC7 to promote CD36 palmitoylation. Inhibition of CD36 palmitoylation translocates it to the mitochondrial membrane to interact with ACSL1 and enhance hepatic fatty acid β-oxidation. (2) AEG-1 palmitoylation inhibits hepatic lipid accumulation and inflammation, and inhibition of its palmitoylation leads to dysregulation of gene expression in different regions of the liver, which impairs hepatic metabolic homeostasis. (3) Palmitoylation anchors AKT to the cell membrane, in part by preventing the assembly of AKT into inactive polymers, increasing AKT activation and promoting MASH. (4) IRHOM2 palmitoylation promotes its translocation across the cell membrane and inhibits IRHOM2 ubiquitin-proteasome-associated degradation mediated by TRIM31. Fatty acid treatment enhances IRHOM2 palmitoylation by increasing direct binding between ZDHHC3 and IRHOM2, promoting hepatic steatosis and inflammation. (5) STING palmitoylation activates its downstream signaling pathway, leading to hepatic steatosis and hepatic stellate cells will activate by generating pro-inflammatory and pro-fibrotic cytokine secretion. (6) TNF induces palmitoylation of RIPK1, which is dependent on ubiquitination of the RIPK1-K63 linkage in complex I. This promotes trans-activation of RIPK1 and promotes cell death, ultimately leading to liver injury. ZDHHC5 can be amplified by fatty acids in MASH livers. MASH, metabolic dysfunction-associated steatohepatitis; ZDHHC, zinc finger DHHC domain-containing protein; APT, acyl protein thioesterase; PPT, palmitoyl-protein thioesterase; FA, fatty acid; FAO, fatty acid oxidation; ACSL1, long-chain acyl-CoA synthetase 1; AMPK, monophosphate-activated protein kinase; JNK, c-Jun NH(2)-terminal kinase; KLF10, Krüppel-like factors 10; AEG-1, astrocyte-elevated gene-1; IRHOM2, inactive rhomboid protein 2; TRIM31, tripartite motif containing 31; 4-HNE, 4-hydroxynonenal; RIPK1, receptor-interacting serine/threonine protein kinase 1; ER, endoplasmic reticulum

Candidate Homo sapiens genes, from OCR of the figure and alias matching: ZDHHC17, PDK1, ZDHHC3, ZDHHC24, MAP3K7, TRIM31, PPT1, PPT2, ZDHHC6, FASN, CD36, ACSL1, LYN, FYN, TRAF2, TRADD, RIPK1, ZDHHC5, KLF10, ZDHHC7
